Curated chemical-gene interactions, Comparative Toxicogenomics Database
Organism: Sparus aurata

Effects on cell and tissue processes:
- [bisphenol A affects endocannabinoid signaling pathway] which results in decreased abundance of the compound, in Testis (PMID 31658598)
- [bisphenol A affects fatty acid derivative metabolic process] which results in decreased abundance of the compound, in Brain (PMID 29933238)
- [bisphenol A affects fatty acid derivative metabolic process] which results in decreased abundance of the compound, in Liver (PMID 29933238)
- [diisononyl phthalate affects fatty acid derivative metabolic process] which results in decreased abundance of the compound, in Brain (PMID 29933238)

Compound: glyceryl 2-arachidonate (MeSH C094503)
